# UDP-galactose:N-acetyl-beta-D-glucosaminylglycopeptide beta-1,4-galactosyltransferase
KEGG reaction R05989

## Equation
2 UDP-D-galactose + Core fucose <=> 2 UDP + G00017

## Pathways
* N-Glycan biosynthesis (map00510)
* Various types of N-glycan biosynthesis (map00513)
* Metabolic pathways (map01100)

## Modules
* N-glycan biosynthesis, complex type (M00075)

## Enzymes
* beta-N-acetylglucosaminylglycopeptide beta-1,4-galactosyltransferase (EC 2.4.1.38)

## Orthologs
* beta-1,4-galactosyltransferase 1 (B4GALT1, K07966): human B4GALT1
* beta-1,4-galactosyltransferase 2 (B4GALT2, K07967): human B4GALT2
* beta-1,4-galactosyltransferase 3 (B4GALT3, K07968): human B4GALT3
